MNXR162938: Tellurite methyltransferase

Reaction: Methanetelluronate (MNXM1093395) + S-adenosyl-L-homocysteine (MNXM1102167) = tellurite (MNXM1094276) + S-adenosyl-L-methionine (MNXM1363767)
Not balanced or not checked.
Compounds:
- Methanetelluronate (MNXM1093395; biggM:mteo2)
- S-adenosyl-L-homocysteine (MNXM1102167; chebi:57856), C14H20N6O5S, charge 0, SMILES NC1=NC=NC2=C1N=CN2[C@@H]1O[C@H](CSCC[C@H]([NH3+])C(=O)[O-])[C@@H](O)[C@H]1O
- tellurite (MNXM1094276; chebi:30477), O3Te, charge -2, SMILES O=[Te]([O-])[O-]
- S-adenosyl-L-methionine (MNXM1363767; chebi:59789), C15H23N6O5S, charge 1, SMILES C[S+](CC[C@H]([NH3+])C(=O)[O-])C[C@H]1O[C@@H](N2C=NC3=C2N=CN=C3N)[C@H](O)[C@@H]1O

The same reaction in each source database:
- BiGG TEO2M (Tellurite methyltransferase): S-Adenosyl-L-homocysteine + Methanetelluronate = S-Adenosyl-L-methionine + Tellurite
